Category: DAP kinase
Organism: Homo sapiens
Source: UniProt family, subfamily

Members (5):
1. DAPK1, DAPK2, DAPK3, STK17A, STK17B